Organism: Aeropyrum pernix (strain ATCC 700893 / DSM 11879 / JCM 9820 / NBRC 100138 / K1)

Sub-pathway: L-homocysteine from S-adenosyl-L-homocysteine
Step 1 of 1: Adenosylhomocysteinase, gene ahcY (APE_0624.1), UniProt Q9YEF2, EC 3.13.2.1
  S-adenosyl-L-homocysteine + H2O = L-homocysteine + adenosine [RHEA:21708]
  Cofactors: NAD(+)
  Location: Cytoplasm
  Evidence for the pathway: by sequence model

Pathway: L-homocysteine biosynthesis (amino-acid biosynthesis) in Aeropyrum pernix (strain ATCC 700893 / DSM 11879 / JCM 9820 / NBRC 100138 / K1).
